iCHOv1: SPHINGOLIPID METABOLISM
Organism: Cricetulus griseus
82 reactions and 57 genes.

reaction | equation | compartment | EC | gene rule | PMID
Lactosylceramide 4-alpha-galactosyltransferase | Galactosyl glucosyl ceramide + UDPgalactose -> H+ + Trihexosyl ceramide + UDP | cytosol | - | A4galt | -
Arylsulfatase A | H2O + Sulfatide galactocerebroside -> D-galactosyl-N-acylsphingosine + H+ + Sulfate | lysosome | - | Arsa | -
Galactocerebrosidase | D-galactosyl-N-acylsphingosine + H2O -> N-acylsphingosine + D-Galactose | lysosome | - | Galc | -
N-acylsphingosine amidohydrolase | N-acylsphingosine + H2O -> Rtotal c + Sphingosine cytosol | lysosome | - | Asah1 | -
UDP-GlcNAc:betaGal beta-1,3-N-acetylglucosaminyltransferase 3, Golgi apparatus | D-glucosyl-N-acylsphingosine + UDPgalactose -> Galactosyl glucosyl ceramide + H+ + UDP | golgi apparatus | - | B3gnt3 | -
Lactosylceramide 4-alpha-galactosyltransferase | Galactosyl glucosyl ceramide + UDPgalactose -> H+ + Trihexosyl ceramide + UDP | golgi apparatus | - | A4galt | -
Beta-1,3-galactosyltransferase 3 | Trihexosyl ceramide + UDP-N-acetyl-D-galactosamine -> Globoside + H+ + UDP | golgi apparatus | 2.4.1.79 | B3galnt1 | -
Beta-1,3-galactosyltransferase 5 | Globoside + UDPgalactose -> Galactosylgloboside + H+ + UDP | golgi apparatus | - | B3galt5 | -
UDP-GlcNAc:betaGal beta-1,3-N-acetylglucosaminyltransferase 3, Golgi apparatus | Galactosylgloboside + UDP-N-acetyl-D-glucosamine -> GlcNAc-Gal globoside + H+ + UDP | golgi apparatus | - | Gcnt3 or LOC100760161 or LOC100764057 | -
UDP-GlcNAc:betaGal beta-1,3-N-acetylglucosaminyltransferase 3, Golgi apparatus | GlcNAc-Gal globoside + UDPgalactose -> Gal-GlcNAc-Gal globoside + H+ + UDP | golgi apparatus | - | B4galt1 or B4galt2 or B4galt3 or B4galt4 | -
Galactoside 2-alpha-L-fucosyltransferase 1 | Galactosylgloboside + GDP-L-fucose -> Fucosyl galactosylgloboside + GDP + H+ | golgi apparatus | - | Fut1 or Fut2 | -
Beta-galactoside alpha-2,3-sialyltransferase, Golgi apparatus | CMP-N-acetylneuraminate + Galactosylgloboside -> Sialyl galactosylgloboside + CMP + H+ | golgi apparatus | - | St3gal2 | -
Alpha-N-acetylgalactosaminide alpha-2,6-sialyltransferase 2 | Sialyl galactosylgloboside + CMP-N-acetylneuraminate -> Sialyl (1,3) sialyl (2,6) galactosylgloboside + CMP + H+ | golgi apparatus | - | - | -
Alpha-N-acetylgalactosaminide alpha-2,6-sialyltransferase 2 | Sialyl galactosylgloboside + CMP-N-acetylneuraminate -> Sialyl (2,3) sialyl (2,6) galactosylgloboside + CMP + H+ | golgi apparatus | - | - | -
Beta-galactoside alpha-2,3-sialyltransferase | Sialyl galactosylgloboside + CMP-N-acetylneuraminate -> Disialyl galactosylgloboside + CMP + H+ | golgi apparatus | - | St8sia1 | -
Globoside alpha-1,3-N-acetylgalactosaminyltransferase 1 | Globoside + UDP-N-acetyl-D-galactosamine -> Alpha GalNAc globoside + H+ + UDP | golgi apparatus | - | Gbgt1 | -
Beta-1,4 N-acetylgalactosaminyltransferase | Galactosyl glucosyl ceramide + UDP-N-acetyl-D-galactosamine -> GA2 + H+ + UDP | golgi apparatus | - | B4galnt1 | -
Beta-1,3-galactosyltransferase 4 | GA2 + UDPgalactose -> Gibberellin A1(1-) + H+ + UDP | golgi apparatus | - | B3galt4 | -
CMP-N-acetylneuraminate-beta-galactosamide-alpha-2,3-sialyltransferase, Golgi apparatus | CMP-N-acetylneuraminate + Gibberellin A1(1-) -> CMP + GM1b + H+ | golgi apparatus | - | St3gal2 | -
Alpha-N-acetylgalactosaminide alpha-2,6-sialyltransferase 3 | CMP-N-acetylneuraminate + GM1b -> CMP + N-acetylneuraminosyl-D-galactosyl-N-acetyl-D-galactosaminyl-(N-acetylneuraminosyl)-D-galactosyl-D-glucosylceramide dianion + H+ | golgi apparatus | - | St6galnac3 or St6galnac6 or St6galnac5 | -
Alpha-N-acetylgalactosaminide alpha-2,6-sialyltransferase 2 | CMP-N-acetylneuraminate + N-acetylneuraminosyl-D-galactosyl-N-acetyl-D-galactosaminyl-(N-acetylneuraminosyl)-D-galactosyl-D-glucosylceramide dianion -> CMP + GT1aalpha + H+ | golgi apparatus | - | - | -
Alpha-N-acetylgalactosaminide alpha-2,6-sialyltransferase 2 | CMP-N-acetylneuraminate + GT1aalpha -> CMP + GQ1balpha + H+ | golgi apparatus | - | St8sia1 | -
Beta-galactoside alpha-2,3-sialyltransferase | CMP-N-acetylneuraminate + N-acetylneuraminosyl-D-galactosyl-N-acetyl-D-galactosaminyl-(N-acetylneuraminosyl)-D-galactosyl-D-glucosylceramide dianion -> CMP + GT1a + H+ | golgi apparatus | - | St8sia5 | -
Beta-galactoside alpha-2,3-sialyltransferase | CMP-N-acetylneuraminate + GM1b -> CMP + GD1c + H+ | golgi apparatus | - | St8sia5 | -
Alpha-N-acetylgalactosaminide alpha-2,6-sialyltransferase 2 | CMP-N-acetylneuraminate + GA2 -> CMP + GM2alpha + H+ | golgi apparatus | - | - | -
UDP-GlcNAc:betaGal beta-1,3-N-acetylglucosaminyltransferase 3, Golgi apparatus | GM2alpha + UDPgalactose -> GM1alpha + H+ + UDP | golgi apparatus | - | B3galt4 | -
Alpha-N-acetylgalactosaminide alpha-2,6-sialyltransferase 2 | CMP-N-acetylneuraminate + GM1alpha -> CMP + GD1beta + H+ | golgi apparatus | - | - | -
Lactosylceramide alpha-2,3-sialyltransferase, Golgi apparatus | CMP-N-acetylneuraminate + Galactosyl glucosyl ceramide -> CMP + Alpha-N-acetylneuraminosyl-(2->3)-beta-D-galactosyl-(1->4)-beta-D-glucosylceramide(1-); GM3 + H+ | golgi apparatus | - | St3gal5 | -
Beta-1,4 N-acetylgalactosaminyltransferase | Alpha-N-acetylneuraminosyl-(2->3)-beta-D-galactosyl-(1->4)-beta-D-glucosylceramide(1-); GM3 + UDP-N-acetyl-D-galactosamine -> N-acetyl-beta-D-galactosaminyl-(1->4)-[alpha-N-acetylneuraminosyl-(2->3)]-beta-D-galactosyl-beta-D-glucosyl-(1<->1)-ceramide anion + H+ + UDP | golgi apparatus | - | B4galnt1 | -
Beta-1,3-galactosyltransferase 4 | N-acetyl-beta-D-galactosaminyl-(1->4)-[alpha-N-acetylneuraminosyl-(2->3)]-beta-D-galactosyl-beta-D-glucosyl-(1<->1)-ceramide anion + UDPgalactose -> Ganglioside GM1 + H+ + UDP | golgi apparatus | - | B3galt4 | -
CMP-N-acetylneuraminate-beta-galactosamide-alpha-2,3-sialyltransferase, Golgi apparatus | CMP-N-acetylneuraminate + Ganglioside GM1 -> CMP + N-acetylneuraminosyl-D-galactosyl-N-acetyl-D-galactosaminyl-(N-acetylneuraminosyl)-D-galactosyl-D-glucosylceramide dianion + H+ | golgi apparatus | - | St3gal2 | -
Beta-galactoside alpha-2,3-sialyltransferase | CMP-N-acetylneuraminate + Alpha-N-acetylneuraminosyl-(2->3)-beta-D-galactosyl-(1->4)-beta-D-glucosylceramide(1-); GM3 -> CMP + GD3 + H+ | golgi apparatus | - | St8sia1 | -
Beta-1,4 N-acetylgalactosaminyltransferase | GD3 + UDP-N-acetyl-D-galactosamine -> GD2 + H+ + UDP | golgi apparatus | 2.4.1.92 | B4galnt1 | -
Beta-1,3-galactosyltransferase 4 | GD2 + UDPgalactose -> GD1b + H+ + UDP | golgi apparatus | 2.4.1.62 | B3galt4 | -
CMP-N-acetylneuraminate-beta-galactosamide-alpha-2,3-sialyltransferase, Golgi apparatus | CMP-N-acetylneuraminate + GD1b -> CMP + GT1b + H+ | golgi apparatus | 2.4.99.4 | St3gal2 | -
Sialytransferase 7 ((alpha-N-acetylneuraminyl 2,3-betagalactosyl-1,3)-N-acetyl galactosaminide alpha-2,6-sialytransferase) F | CMP-N-acetylneuraminate + GT1b -> CMP + GQ1balpha + H+ | golgi apparatus | - | St6galnac6 | -
Beta-galactoside alpha-2,3-sialyltransferase | CMP-N-acetylneuraminate + GT1b -> CMP + GQ1b + H+ | golgi apparatus | - | St8sia5 | -
Ganglioside O-acetylation | Acetyl-CoA + GD3 -> CoA + 9-O-Acetylated GD3 | golgi apparatus | - | Slc33a1 | -
Beta-galactoside alpha-2,3-sialyltransferase | CMP-N-acetylneuraminate + GD3 -> CMP + GT3 + H+ | golgi apparatus | - | St8sia5 | -
Beta-1,4 N-acetylgalactosaminyltransferase | GT3 + UDP-N-acetyl-D-galactosamine -> GT2 + H+ + UDP | golgi apparatus | - | B4galnt1 | -
Beta-1,3-galactosyltransferase 4 | GT2 + UDPgalactose -> GT1c + H+ + UDP | golgi apparatus | 2.4.1.62 | B3galt4 | -
Alpha-N-acetylgalactosaminide alpha-2,6-sialyltransferase 2 | CMP-N-acetylneuraminate + GT1c -> CMP + GQ1c + H+ | golgi apparatus | 2.4.99.2 | LOC100754088 or St3gal2 | -
Alpha-N-acetylgalactosaminide alpha-2,6-sialyltransferase 2 | CMP-N-acetylneuraminate + GQ1c -> CMP + GP1c + H+ | golgi apparatus | - | St8sia3 | -
Beta-galactoside alpha-2,3-sialyltransferase | CMP-N-acetylneuraminate + GQ1c -> CMP + GP1c alpha + H+ | golgi apparatus | - | St6galnac5 | -
Ganglioside O-acetylation | Acetyl-CoA + GT3 -> CoA + 9-O-Acetylated GT3 | golgi apparatus | - | Slc33a1 | -
Galactosylceramide sulfotransferase | D-galactosyl-N-acylsphingosine + 3'-Phosphoadenylyl sulfate -> H+ + Adenosine 3',5'-bisphosphate + Sulfatide galactocerebroside | golgi apparatus | - | Gal3st1 | -
Galactosylceramide sulfotransferase | Digalactosylceramide + 3'-Phosphoadenylyl sulfate -> Digalactosylceramidesulfate + H+ + Adenosine 3',5'-bisphosphate | golgi apparatus | 2.8.2.11 | Gal3st1 | -
Ganglioside O-acetylation | Acetyl-CoA + GD3 -> CoA + 9-O-Acetylated GD3 | cytosol | - | Slc33a1 | -
Ganglioside O-acetylation | Acetyl-CoA + GT3 -> CoA + 9-O-Acetylated GT3 | cytosol | - | Slc33a1 | -
Galactosidase, alpha | Digalactosylceramide + H2O -> D-Galactose + D-galactosyl-N-acylsphingosine | lysosome | - | Gla | -
Beta-galactosidase | Galactosyl glucosyl ceramide + H2O -> D-Galactose + D-glucosyl-N-acylsphingosine | lysosome | - | (Galns and Glb1 and Neu1 and Ctsa) or (Glb1 and Ctsa) | -
Glucosylceramidase | D-glucosyl-N-acylsphingosine + H2O -> N-acylsphingosine + D-Glucose | lysosome | 3.2.1.45, 3.2.1.62 | Gba1 | -
N-acetylgalactosaminidase, beta- | Beta GalNAc globoside + H+ + UDP -> Globoside + UDP-N-acetyl-D-galactosamine | lysosome | - | - | -
N-acetylgalactosaminidase, alpha- | Alpha GalNAc globoside + H+ + UDP -> Globoside + UDP-N-acetyl-D-galactosamine | lysosome | - | Naga | -
Sphingoid base phosphate phosphatase  sphinganine 1 phosphatase   endoplasmic reticulum | H2O + Sphinganine 1 phosphate -> Phosphate + Sphinganine | endoplasmic reticulum | 3.1.3.4, 3.1.3.- | Sgpp1 | -
Sphingoid base-phosphate phosphatase (sphinganine 1-phosphatase), endoplasmic reticulum | H2O + Sphingosine 1-phosphate -> Phosphate + Sphingosine cytosol | endoplasmic reticulum | 3.1.3.4 | Sgpp1 | -
Serine C palmitoyltransferase | H+ + Palmitoyl-CoA (n-C16:0CoA) + L-Serine -> 3 Dehydrosphinganine + CO2 + CoA | cytosol | 2.3.1.50 | Sptlc1 and Sptlc2 | -
3 Dehydrosphinganine reductase | 3 Dehydrosphinganine + H+ + NADPH -> NADP+ + Sphinganine | cytosol | 1.1.1.102 | Kdsr | -
Dihydrosphingosine N-acyltransferase | Rtotalcoa c + Sphinganine -> CoA + Dihydroceramide + H+ | cytosol | - | Cers3 | -
Dihydroceramide desaturase | Dihydroceramide + NADP+ -> N-acylsphingosine + H+ + NADPH | cytosol | - | Degs1 or Degs2 | -
Ceramide kinase | ATP + N-acylsphingosine -> ADP + Ceramide 1-phosphate(2-) + H+ | cytosol | 2.7.1.138 | Cerk | -
Sphingomyelin synthase (cho) | N-acylsphingosine + Phosphatidylcholine -> Diglyceride + Sphingomyelin betaine | cytosol | - | Sgms1 or Sgms2 | -
Sphingomyelin phosphodiesterase | H2O + Sphingomyelin betaine -> Choline phosphate + N-acylsphingosine + H+ | cytosol | - | Smpd4 or Smpd2 | -
S-Adenosyl-L-methionine:phosphodimethylethanolamine N-methyltransferase Glycerophospholipid metabolism EC:2.1.1.103 | Phosphodimethylethanolamine + S-Adenosyl-L-methionine <-> S-Adenosyl-L-homocysteine + Choline phosphate | cytosol | 2.1.1.103 | - | -
S-Adenosyl-L-methionine:methylethanolamine phosphate N-methyltransferase Glycerophospholipid metabolism EC:2.1.1.103 | N-methylethanolaminium phosphate(1-) + S-Adenosyl-L-methionine <-> Phosphodimethylethanolamine + S-Adenosyl-L-homocysteine + 2 H+ | cytosol | 2.1.1.103 | - | -
Ceramide glucosyltransferase | N-acylsphingosine + UDPglucose -> D-glucosyl-N-acylsphingosine + H+ + UDP | cytosol | 2.4.1.80 | Ugcg | -
Glucosylceramidase | D-glucosyl-N-acylsphingosine + H2O -> N-acylsphingosine + D-Glucose | cytosol | 3.2.1.45, 3.2.1.62 | Gba1 or Gba2 | -
Sphingomyelin deacylase | H2O + Sphingomyelin betaine -> Rtotal c + Sphingosylphosphorylcholine | cytosol | - | - | -
Sphingomyelinase | H2O + Sphingosylphosphorylcholine -> Choline phosphate + H+ + Sphingosine cytosol | cytosol | - | - | -
Sphingosine kinase | ATP + Sphingosine cytosol -> ADP + H+ + Sphingosine 1-phosphate | cytosol | 2.7.1.91 | Sphk2 or Sphk1 | -
Sphinganine-1-phosphate palmitaldehyde-lyase Sphingolipid metabolism EC:4.1.2.27 | Sphingosine 1-phosphate -> Hexadecenal + Ethanolamine phosphate | cytosol | - | - | -
Hexadecanal:NADP+ delta2-oxidoreductase EC:1.3.1.27 | Hexadecenal + H+ + NADPH -> Hexadecanal + NADP+ | cytosol | - | - | -
Dihydroceramide desaturase | Dihydroceramide + FAD -> N-acylsphingosine + FADH2 | cytosol | - | - | -
RE2675 | Dihydroceramide + H+ + NADH + O2 -> N-acylsphingosine + 2 H2O + NAD+ | cytosol | - | Degs1 | -
Sphingolipid long chain base kinase  sphinganine | ATP + Sphinganine -> ADP + H+ + Sphinganine 1 phosphate | cytosol | 2.7.1.91 | Sphk2 or Sphk1 | -
Sphinganine 1-phosphate phosphatase | H2O + Sphinganine 1 phosphate -> Phosphate + Sphinganine | cytosol | 3.1.3.4, 3.1.3.- | - | -
Sphingosine-1-phosphate lyase 1 | Sphinganine 1 phosphate -> Ethanolamine phosphate + Hexadecanal | endoplasmic reticulum | 4.1.2.27 | Sgpl1 | -
Sphingosine-1-phosphate lyase | H2O + Sphingosine 1-phosphate -> Ethanolamine phosphate + H+ + Hexadecanoate (n-C16:0) | endoplasmic reticulum | - | Sgpl1 | -
Sphingomyelin phosphodiesterase 3, neutral membrane (neutral sphingomyelinase II) | H2O + Sphingomyelin betaine -> Choline phosphate + N-acylsphingosine + H+ | golgi apparatus | - | Smpd3 | -
Sphingomyelin phosphodiesterase 3, neutral membrane (neutral sphingomyelinase II) | H2O + Sphingomyelin betaine -> Choline phosphate + N-acylsphingosine + H+ | lysosome | - | Smpd1 | -
Sphingomyelin phosphodiesterase | H2O + Sphingomyelin betaine -> Choline phosphate + N-acylsphingosine + H+ | extracellular space | - | Enpp7 | -
Ceramide glucosyltransferase | N-acylsphingosine + UDPglucose -> D-glucosyl-N-acylsphingosine + H+ + UDP | endoplasmic reticulum | 2.4.1.80 | - | -